Organism: Homo sapiens
Source: Surfaceome, mainclass

Members (106):
- ACE, ACP2, ACP4, ADAM10, ADAM11, ADAM12, ADAM15, ADAM17, ADAM18, ADAM19, ADAM2, ADAM20, ADAM21, ADAM22, ADAM23, ADAM28, ADAM29, ADAM30, ADAM32, ADAM33, ADAM7, ADAM8, ADAM9, ADCY2, ADCY3, ADCY5, ADCY6, ADCY7, ADCY9, ANPEP, ART1, ART3, BACE1, BACE2, CA12, CA14, CA4, CALHM2, CALHM5, CD38, CHPT1, CORIN, CPD, CPM, CYBB, DCT, DPEP1, DPEP2, DPEP3, DUOX1
- DUOX2, EBP, ECE1, ENPEP, ENPP1, ENPP4, ENPP5, ENTPD1, ENTPD3, ERVK-7, FOLH1, FURIN, KEL, KL, LCT, LNPEP, MANSC1, MEP1A, MEP1B, MME, MMEL1, MMP14, MMP16, NAGPA, NOX4, NT5E, PAM, PHEX, PLPP1, PLPP2, PLPP3, PLPPR1, PLPPR4, PLPPR5, QSOX1, QSOX2, RHBDL2, RPN1, SPAM1, STS, STT3B, TMPRSS11B, TMPRSS11D, TMPRSS11E, TMPRSS13, TMPRSS15, TMPRSS5, TMPRSS6, TMX3, TPO
- TRHDE, TYR, UGT8, ZDHHC11, ZDHHC11B, ZDHHC5

Category: Enzymes